HADHA: innate immunity interactions
Curated in InnateDB. Organism: Homo sapiens.

CDK2 physically associates with HADHA (physical association). coimmunoprecipitation, embryonic stem cell line, PMID 21319273